pelargonic acid
Solenopsis invicta, Comparative Toxicogenomics Database, MeSH C008776

Pelargonic acid results in increased activity of protein:
- HSTRPA (PMID 29445768)

Interactions in context:
- [pelargonic acid results in increased activity of HSTRPA protein] which results in increased uptake of Calcium (PMID 29445768)
